The Tellurium Ion Resistance (TerC) Family (TC 2.A.109)

Transporter Classification Database family. Class 2: Electrochemical Potential-driven Transporters; subclass 2.A: Porters (uniporters, symporters, antiporters).

The TerC family (Pfam 03741) includes the E. coli TerC protein which has been implicated in tellurium resistance (Burian et al. 1998). It is hypothesized to catalyze efflux of tellurium ions (Burian et al., 1998; Kormutakova et al. 2000). TerC is encoded by plasmid pTE53 from a clinical isolate of E. coli (Burian et al., 1998). It has 346 aas and 9 putative TMSs with a large hydrophilic loop between TMSs 5 and 6. A homologue in Arabidopsis thaliana (TC# 9.A.30.2.1) may function in prothylakoid membrane biogenises during early chloroplast development (Kwon and Cho 2008). It has 384 aas and 7-8 putative TMSs. In E. coli, TerC forms a membrane complex with TerB as well as DctA, PspA, HslU, and RplK. The TerB/TerC complex may link different functional modules with biochemical activities of C4-dicarboxylate transport, inner membrane stress response (phage shock protein regulatory complex), ATPase/chaperone activity, and proteosynthesis (Turkovicova et al. 2016). It may be part of a metal sensing stress response system (Anantharaman et al. 2012). The co-presence of TerC and TerE but not TerF correlates with tellurite resistance when several hundred bacterial strains were assayed (Orth et al. 2007). Some of these proteins have C-terminal CBS domains.

The reaction proposed to be catalyzed by TerC is:

Tellurium ions (in) → tellurium ions (out)